UBE2D4 (ubiquitin-conjugating enzyme E2D 4 (putative))
Signalling relations curated in SPIKE. Organism: Homo sapiens.

- Interacts with: RNF126 (IP) [PMID 16189514]; RNF181 (Y2H) [PMID 19690564]; TRIM35 (Y2H) [PMID 19549727]; CADPS2 (Y2H) [PMID 19690564]; RNF11 (IP) [PMID 15231748, 16189514, 19549727]; CHFR (Y2H) [PMID 19549727]; BIRC8 (Y2H) [PMID 19549727]; ALDH1A2 (Y2H) [PMID 19549727]; DZIP3 (Y2H) [PMID 19549727]; TRIM17 (Y2H) [PMID 19549727]; XIAP (Y2H) [PMID 19549727]; CNOT4 (Y2H) [PMID 19690564]; BAP1 (Y2H) [PMID 19549727]; NARF (Y2H) [PMID 19549727]; NCKIPSD (Y2H) [PMID 19690564]; RBCK1 (Y2H) [PMID 19549727]; TRIM8 (Y2H) [PMID 19549727]; MAGEA11 (IP) [PMID 16189514]; TRIM27 (Y2H) [PMID 19549727]; RNF114 (Y2H) [PMID 19549727]; UBOX5 (Y2H) [PMID 19549727]; CARM1 (Y2H) [PMID 19549727]; RING1 (Y2H) [PMID 19549727]; DTX3L (Y2H) [PMID 19549727]; TRIM5 (Y2H) [PMID 19549727]
- Interacts with: TRIM25 (Y2H) [PMID 19549727]; TRIM39 (IP) [PMID 16189514]; DTX2 (IP) [PMID 16189514, 16713569]; TRAF6 (Y2H) [PMID 19549727]; TOPORS (Y2H) [PMID 19690564]; MID1 (Y2H) [PMID 19549727]; MKRN3 (Y2H) [PMID 19549727]; SIAH1 (Y2H) [PMID 19690564]; DTX3 (Y2H) [PMID 19549727]; TRIM2 (Y2H) [PMID 19549727]; RNF167 (Y2H) [PMID 19690564]; BFAR (Y2H) [PMID 19549727]; TRIM31 (Y2H) [PMID 19549727]; MGRN1 (Y2H) [PMID 19549727]; RNF115 (Y2H) [PMID 19690564]; MAP3K1 (Y2H) [PMID 19690564]; TRAF7 (Y2H) [PMID 19549727]; RNF103 (Y2H) [PMID 19690564]; UBE4A (Y2H) [PMID 19690564]; RNF10 (Y2H) [PMID 19549727]; RCHY1 (Y2H) [PMID 19549727]; ZNRF4 (Y2H) [PMID 19690564]; MUL1 (Y2H) [PMID 19690564]; RNF14 (Y2H) [PMID 19549727]; ARIH2 (Y2H) [PMID 19549727]
- Interacts with: UHRF2 (Y2H) [PMID 19690564]; PJA2 (Y2H) [PMID 19690564]; ZNRF1 (Y2H) [PMID 19549727]; AMFR (Y2H) [PMID 19690564]; RLIM (Y2H) [PMID 19549727]; RNF4 (Y2H) [PMID 19549727]; ZNF385A (Y2H) [PMID 19690564]; MARCHF3 (Y2H) [PMID 19549727]; RNF7 (Y2H) [PMID 19549727]; RFWD3 (Y2H) [PMID 19549727]; CSPG4 (Y2H) [PMID 19549727]; LRSAM1 (Y2H) [PMID 19549727]